Regulated entity: RING E3 ligase
Type: protein family
Organism: Homo sapiens
Identifier: SIGNOR-PF106
Members: TMEM129, MEX3A, TRIM43B, RNF222, TRIM49B, TRIM64, TRIM64B, TRIM75, TRIM64C, RFPL4A, MARCHF11, NEURL1B, RNF212B, TRIM49D1, RNF223, RFPL4AL1, TRIM77, RNF225, RNF103, TRAF5, PEX12, TRIM38, KMT2D, MDM4, TRIM24, MID1, RNF113A, O34567, PJA2, SIAH2, PRKN, MGRN1, MARCHF6, PEX10, TRIM13, RNF40, TRIM3, MYCBP2, RFPL1, RFPL2, RFPL3, NEURL1, RNF8, LTN1, UBOX5, TRIM37, UBE4B, ZFPL1, ARIH2, CNOT4, TRIM49, TRIM49C, RNF224, TRIM27, RAG1, TRIM21, CBL, PEX2, PML, BMI1, PCGF2, TRIM23, BRCA1, VPS41, RNF144A, MNAT1, TTC3, RBX1, RNF4, XIAP, MDM2, MECOM, RING1, TRIM26, TRAF2, NFX1, TRIM32, MKRN3, TRAF3, RLF, CBLB, MAP3K1, MKRN4P, BIRC3, BIRC2, RAPSN, UBE4A, TRIM25, HLTF, SHPRH, LONRF1, LONRF2, RNF151, TRIM71, ZXDC, PCGF3, RNF212, TRIM60, LONRF3, TRIM61, RNFT1, MARCHF8, DCST1, RNF187, RC3H1, MEX3C, RNF220, RNF20, OBI1, RNF123, RNF213, RNF43, TRIM68, PLAG1, TRIM40, RFWD3, TRIM65, WDR59, TRAF7, LRSAM1, NHLRC1, Q6ZMK1, PDZRN4, TRIM72, RNF19B, MEX3B, RNF111, NFXL1, RNF207, RNF165, TRIM67, RFPL4B, CBLL1, RNF44, MAEA, RNF144B, TRIM46, BRAP, IRF2BP2, RBBP6, SH3RF1, PCGF5, RNF180, SYVN1, MARCHF3, ZNF598, TRIM74, TRIM73, DTX2, TRIM69, MEX3D, RNF130, TRIM50, DTX1, DZIP3, MARCHF9, MIB1, IRF2BP1, RNF135, SIAH1, SIAH3, TRIM59, CUL9, TRIM48, TRIM42, IHO1, TRIM22, RNF168, RNF113B, VPS8, LNX2, RNF175, RNF10, RNF182, RNF148, CBLL2, RNF152, DTX3, TRIML1, WDSUB1, MARCHF10, ZNF511, RNF149, RNF169, RNF214, ZNRF1, ZSWIM2, KMT2C, TRIM58, PJA1, ZNRF2, COP1, LNX1, RNF217, MARCHF1, DTX3L, RNF128, SH3RF2, SH3RF3, RNF139, NSMCE1, TRIM41, RNF138, RNF141, RNF133, ZNRF4, MYLIP, RFFL, RNF34, TRIM63, MUL1, RNF166, TRIM52, MIB2, RNF25, TRIM43, BIRC7, RNF183, RSPRY1, NEURL3, RNF31, CHFR, RNF125, RNFT2, TRIM11, RMND5B, RNF185, RNF170, ZNF521, TRIM47, RNF145, BIRC8, RCHY1, UHRF2, RNF157, UHRF1, RNF2, SCAF11, CGRRF1, BARD1, RNF5, TRIM56, TRIM51, PCGF1, TRAF4, RNF126, TRIM62, TRAIP, PHF7, RNF17, RNF26, PCGF6, TRIM34, RBCK1, ZNF341, TRIM54, TRIM55, TRIM8, TRIM31, TRIM15, TRIM9, TRIM7, TRIM6, TRIM5, TRIM4, TRIM2, UNK, MKRN2, RNF32, RNF38, RNF208, IRF2BPL, VPS11, RNF39, RNF41, RNF167, RMND5A, TRIM45, RNF121, MARCHF7, UNKL, RNF122, RC3H2, Q9HC17, TRIM39, CCNB1IP1, TRIM36, TOPORS, RAD18, RNF146, RLIM, FANCL, RNF216, MARCHF5, RNF186, ANAPC11, BFAR, KCMF1, MARCHF2, RNF181, PHRF1, VPS18, MARCHF4, ANKIB1, RNF7, RNF14, TRIM10, MKRN1, MID2, AMFR, RNF150, ZNRF3, CBLC, RNF112, PLAGL1, TRIM33, TRIM35, PDZRN3, RNF24, RNF6, DTX4, ZBTB12, RNF11, TRAF6, RNF115, ARIH1, RNF114, TRIM17, RNF215

Curated causal relations that act on it:
1. Ub:E2 (complex: E2 conjugating enzyme, Ubiquitin) up-regulates the activity of RING E3 ligase (protein family) by ubiquitination.
  Evidence (PMID 34199813; Homo sapiens): The ubiquitination process is mediated sequentially by three classes of enzymes consisting of a Ub-activating enzyme E1, a Ub-conjugating enzyme E2, and a Ub ligase E3. Ub is first activated by E1 in an adenosine 5′-triphosphate (ATP)-dependent manner t